Organism: Rattus norvegicus
Source: CORUM 5.0

Subunits:
Gria2
Pick1
Prkca

Complex: Pick1-Glur2-Pkca complex, TPA (tissue plasminogen activator) treated